C1y-C8x:O2a-*:C1y+C2x-C8y+C8x; C1y-C8y:*-*:C1y+C2y+O1a-C8x+C8y+O1a
KEGG reaction class RC01549 (atom-type changes at the reaction centre, the different atoms and the matched atoms)

Substrate-product pairs:
  Salicylate / Isochorismate

Reactions:
  Isochorismate <=> Salicylate + Pyruvate (R06602)

Pathways:
  Biosynthesis of siderophore group nonribosomal peptides (rn01053)
  Biosynthesis of secondary metabolites (rn01110)

Orthologs:
  salicylate synthetase [EC:5.4.4.2 4.2.99.21] (K04781)
  isochorismate pyruvate lyase [EC:4.2.99.21] (K04782)
